an alpha-L-Fuc-(1->2)-beta-D-Gal-(1->4)-beta-D-GlcNAc derivative + UDP-alpha-D-galactose = an alpha-D-Gal-(1->3)-[alpha-L-Fuc-(1->2)]-beta-D-Gal-(1->4)-beta-D-GlcNAc derivative + UDP + H(+)
Rhea reaction RHEA:84523

Participants:
- an alpha-L-Fuc-(1->2)-beta-D-Gal-(1->4)-beta-D-GlcNAc derivative [α-L-fucosyl-(1→2)-β-D-galactosyl-(1→4)-N-acetyl-β-D-glucosaminide]: CHEBI:133510; formula C20H34NO15R, charge 0; SMILES *O[C@@H]1O[C@H](CO)[C@@H](O[C@@H]2O[C@H](CO)[C@H](O)[C@H](O)[C@H]2O[C@@H]2O[C@@H](C)[C@@H](O)[C@@H](O)[C@@H]2O)[C@H](O)[C@H]1NC(C)=O
- UDP-alpha-D-galactose [UDP-α-D-galactose(2−)]: CHEBI:66914; formula C15H22N2O17P2, charge -2; SMILES O=c1ccn([C@@H]2O[C@H](COP(=O)([O-])OP(=O)([O-])O[C@H]3O[C@H](CO)[C@H](O)[C@H](O)[C@H]3O)[C@@H](O)[C@H]2O)c(=O)[nH]1
- an alpha-D-Gal-(1->3)-[alpha-L-Fuc-(1->2)]-beta-D-Gal-(1->4)-beta-D-GlcNAc derivative [α-D-Gal-(1→3)-[α-L-Fuc-(1→2)]-β-D-Gal-(1→4)-β-D-GlcNAc]: CHEBI:232508; formula C26H44NO20R, charge 0; SMILES *O[C@@H]1O[C@H](CO)[C@@H](O[C@@H]2O[C@H](CO)[C@H](O)[C@H](O[C@H]3O[C@H](CO)[C@H](O)[C@H](O)[C@H]3O)[C@H]2O[C@@H]2O[C@@H](C)[C@@H](O)[C@@H](O)[C@@H]2O)[C@H](O)[C@H]1NC(C)=O
- UDP [UDP(3−)]: CHEBI:58223; formula C9H11N2O12P2, charge -3; SMILES O=c1ccn([C@@H]2O[C@H](COP(=O)([O-])OP(=O)([O-])[O-])[C@@H](O)[C@H]2O)c(=O)[nH]1
- H(+) [hydron]: CHEBI:15378; formula H, charge 1; SMILES [H+]
Reaction SMILES (left to right): *O[C@@H]1O[C@H](CO)[C@@H](O[C@@H]2O[C@H](CO)[C@H](O)[C@H](O)[C@H]2O[C@@H]2O[C@@H](C)[C@@H](O)[C@@H](O)[C@@H]2O)[C@H](O)[C@H]1NC(C)=O.O=C1C=CN([C@@H]2O[C@H](COP(=O)([O-])OP(=O)([O-])O[C@H]3O[C@H](CO)[C@H](O)[C@H](O)[C@H]3O)[C@@H](O)[C@H]2O)C(=O)N1>>*O[C@@H]1O[C@H](CO)[C@@H](O[C@@H]2O[C@H](CO)[C@H](O)[C@H](O[C@H]3O[C@H](CO)[C@H](O)[C@H](O)[C@H]3O)[C@H]2O[C@@H]2O[C@@H](C)[C@@H](O)[C@@H](O)[C@@H]2O)[C@H](O)[C@H]1NC(C)=O.O=C1C=CN([C@@H]2O[C@H](COP(=O)([O-])OP(=O)([O-])[O-])[C@@H](O)[C@H]2O)C(=O)N1.[H+]
Status: approved, chemically balanced.
Gene Ontology function: GO:0004381 fucosylgalactoside 3-alpha-galactosyltransferase activity
Cross-references: MetaCyc RXN-18245
Comment: Citation (not indexed by PubMed): DOI: 10.1021/acscatal.6b02755 J Ye, X Liu, P Peng, W Yi, X Chen, F Wang, H Cao (2016) Diversity-oriented enzymatic modular assembly of ABO histo-blood group antigens. ACS Catalysis, 6, 12, 8140-8144
Specific form of: an alpha-L-fucosyl-(1->2)-beta-D-galactosyl derivative + UDP-alpha-D-galactose = an alpha-D-galactosyl-(1->3)-[alpha-L-fucosyl-(1->2)]-beta-D-galactosyl derivative + UDP + H(+) (RHEA:14349)

Enzymes curated in Swiss-Prot (1 proteins, 1 organisms):
- Homo sapiens (Human): ABO, Histo-blood group ABO system transferase (P16442; physiological direction left-to-right; experimental; PMID:16326711)

Literature: PMID:16326711
